3,3',5'-triiodo-L-thyronine + 3'-phosphoadenylyl sulfate = 3,3',5'-triiodo-L-thyronine sulfate + adenosine 3',5'-bisphosphate + H(+)
Rhea reaction RHEA:67888

Left side:
- 3,3',5'-triiodo-L-thyronine [3,3',5'-triiodo-L-thyronine zwitterion]: CHEBI:57261; formula C15H12I3NO4, charge 0; SMILES [NH3+][C@@H](Cc1ccc(Oc2cc(I)c(O)c(I)c2)c(I)c1)C(=O)[O-]
- 3'-phosphoadenylyl sulfate [3'-phosphonato-5'-adenylyl sulfate(4−)]: CHEBI:58339; formula C10H11N5O13P2S, charge -4; SMILES Nc1ncnc2c1ncn2[C@@H]1O[C@H](COP(=O)([O-])OS(=O)(=O)[O-])[C@@H](OP(=O)([O-])[O-])[C@H]1O
Right side:
- 3,3',5'-triiodo-L-thyronine sulfate [3,3',5'-triiodo-L-thyronine sulfate(1−)]: CHEBI:176513; formula C15H11I3NO7S, charge -1; SMILES [NH3+][C@@H](Cc1ccc(Oc2cc(I)c(OS(=O)(=O)[O-])c(I)c2)c(I)c1)C(=O)[O-]
- adenosine 3',5'-bisphosphate [adenosine 3',5'-bismonophosphate(4−)]: CHEBI:58343; formula C10H11N5O10P2, charge -4; SMILES Nc1ncnc2c1ncn2[C@@H]1O[C@H](COP(=O)([O-])[O-])[C@@H](OP(=O)([O-])[O-])[C@H]1O
- H(+) [hydron]: CHEBI:15378; formula H, charge 1; SMILES [H+]
Reaction SMILES (left to right): [NH3+][C@@H](CC1=CC(I)=C(OC2=CC(I)=C(O)C(I)=C2)C=C1)C(=O)[O-].NC1=NC=NC2=C1N=CN2[C@@H]1O[C@H](COP(=O)([O-])OS(=O)(=O)[O-])[C@@H](OP(=O)([O-])[O-])[C@H]1O>>[NH3+][C@@H](CC1=CC=C(OC2=CC(I)=C(OS(=O)(=O)[O-])C(I)=C2)C(I)=C1)C(=O)[O-].NC1=NC=NC2=C1N=CN2[C@@H]1O[C@H](COP(=O)([O-])[O-])[C@@H](OP(=O)([O-])[O-])[C@H]1O.[H+]
Status: approved, chemically balanced.
Gene Ontology function: GO:0004062 aryl sulfotransferase activity
Specific form of: a phenol + 3'-phosphoadenylyl sulfate = an aryl sulfate + adenosine 3',5'-bisphosphate + H(+) (RHEA:12164)

Enzymes curated in Swiss-Prot (14 proteins, 7 organisms):
- Canis lupus familiaris (Dog) (Canis familiaris): SULT1A1, Sulfotransferase 1A1 (Q29476; physiological direction left-to-right; by similarity); SULT1B1, Sulfotransferase 1B1 (Q95JD5; physiological direction left-to-right; experimental; PMID:11368519)
- Homo sapiens (Human): SULT1B1, Sulfotransferase 1B1 (O43704; physiological direction left-to-right; experimental; PMID:9463486); SULT1A3, Sulfotransferase 1A3 (P0DMM9; physiological direction left-to-right; experimental; PMID:10199779); SULT1A4, Sulfotransferase 1A4 (P0DMN0; physiological direction left-to-right; experimental; PMID:10199779); SULT1A1, Sulfotransferase 1A1 (P50225; physiological direction left-to-right; experimental; PMID:10199779)
- Bos taurus (Bovine): SULT1A1, Sulfotransferase 1A1 (P50227; physiological direction left-to-right; by similarity); SULT1B1, Sulfotransferase 1B1 (Q3T0Y3; physiological direction left-to-right; by similarity)
- Gallus gallus (Chicken): SULT1B1, Sulfotransferase 1B1 (Q8JG30; physiological direction left-to-right; by similarity)
- Macaca fascicularis (Crab-eating macaque) (Cynomolgus monkey): SULT1A1, Sulfotransferase 1A1 (P52846; physiological direction left-to-right; by similarity)
- Mus musculus (Mouse): Sult1a1, Sulfotransferase 1A1 (P52840; physiological direction left-to-right; by similarity); Sult1b1, Sulfotransferase 1B1 (Q9QWG7; physiological direction left-to-right; by similarity)
- Rattus norvegicus (Rat): Sult1a1, Sulfotransferase 1A1 (P17988; physiological direction left-to-right; by similarity); Sult1b1, Sulfotransferase 1B1 (P52847; physiological direction left-to-right; by similarity)

Literature: PMID:11739018, PMID:9463486, PMID:9566752
